Reaction: S-adenosyl-L-homocysteine + cobalt-precorrin-8 + H(+) = S-adenosyl-L-methionine + Co-precorrin-7
Mass and charge balanced.
Compounds:
- S-adenosyl-L-homocysteine (MNXM1102167; chebi:57856), C14H20N6O5S, charge 0, SMILES NC1=NC=NC2=C1N=CN2[C@@H]1O[C@H](CSCC[C@H]([NH3+])C(=O)[O-])[C@@H](O)[C@H]1O
- cobalt-precorrin-8 (MNXM1107794; metacycM:CPD-9045), C45H52CoN4O14, charge -6, SMILES CC1=C2[C@@H](CCC(=O)[O-])[C@](C)(CC(=O)[O-])[C@]3(C)[C@H]4[C@H](CC(=O)[O-])[C@@](C)(CCC(=O)[O-])C5=[N+]4[Co-2]4(N23)[N+]2=C1[C@@](C)(CC(=O)[O-])C(CCC(=O)[O-])=C2C[C@@]1(C)C(C)=C(CCC(=O)[O-])C(=[N+]14)C5C
- H(+) (MNXM1; mnx:PROTON), H, charge 1, SMILES [H+]
- S-adenosyl-L-methionine (MNXM1363767; chebi:59789), C15H23N6O5S, charge 1, SMILES C[S+](CC[C@H]([NH3+])C(=O)[O-])C[C@H]1O[C@@H](N2C=NC3=C2N=CN=C3N)[C@H](O)[C@@H]1O
- Co-precorrin-7 (MNXM47444; chebi:70791), C44H50CoN4O14, charge -6, SMILES CC1=C(CCC(=O)[O-])C2=[N+]3[C@@]1(C)CC1=C(CCC(=O)[O-])[C@](C)(CC(=O)[O-])C4=[N+]1[Co-2]31N3C(=C4)[C@@H](CCC(=O)[O-])[C@](C)(CC(=O)[O-])[C@]3(C)[C@H]3[C@H](CC(=O)[O-])[C@@](C)(CCC(=O)[O-])C(=[N+]31)C2C

The same reaction in each source database:
- MetaCyc: S-adenosyl-L-methionine + cobalt-precorrin-7 => cobalt-precorrin-8 + S-adenosyl-L-homocysteine

Names: cobalt-precorrin-7 (C(5))-methyltransferase
EC numbers: 2.1.1.289 (cobalt-precorrin-7 (C(5))-methyltransferase)
Source identifiers: MetaCyc RXN-8767
MetaNetX MNXR192226
